Organism: Homo sapiens
EC: 2.7.11.22, 2.7.11.23
Location: Nucleus; Cytoplasm
General function: Involved in protein kinase activity
Specific function: Appears to play multiple roles in cell cycle progression, cytokinesis and apoptosis. The p110 isoforms have been suggested to be involved in pre-mRNA splicing, potentially by phosphorylating the splicing protein SFRS7. The p58 isoform may act as a negative regulator of normal cell cycle progression
Domains: Pkinase (PF00069)

Associated metabolites
Magnesium; Adenosine triphosphate; ADP

Gene Ontology
Function: protein kinase activity; protein serine/threonine kinase activity; binding; transferase activity, transferring phosphorus-containing groups; transferase activity; catalytic activity; kinase activity; nucleoside binding; purine nucleoside binding; adenyl nucleotide binding; adenyl ribonucleotide binding; atp binding
Process: metabolic process; protein amino acid phosphorylation; phosphorylation; phosphate metabolic process; phosphorus metabolic process; cellular metabolic process

References
PMID 18669648, PMID 19690332, PMID 15302935, PMID 17081983, PMID 19413330, PMID 16964243, PMID 18220336, PMID 19007248, PMID 17344846, PMID 19367720, PMID 2217177, PMID 2006197, PMID 1639388, PMID 8195233, PMID 9750192, PMID 9580558, PMID 10882096, PMID 14511641, PMID 12501247, PMID 12624090

Protein: Cell division protein kinase 11B (gene CDK11B, UniProt P21127, HMDBP01522, locus 1p36.33); also called CLK-1, Cell division cycle 2-like protein kinase 1, Galactosyltransferase-associated protein kinase p58/GTA, PITSLRE serine/threonine-protein kinase CDC2L1, p58 CLK-1